# PLCB3 (1-phosphatidylinositol 4,5-bisphosphate phosphodiesterase beta-3, Q01970), Homo sapiens

Lipid metabolism enzyme curated in SwissLipids (SLP:000001756). Curated reactions: 1.

- H2O + 1,2-diacyl-sn-glycero-3-phospho-1D-myo-inositol-4,5-bisphosphate => 1D-myo-inositol 1,4,5-trisphosphate + 1,2-diacyl-sn-glycerol + H+ [RHEA:33180]